HNRNPCL1: innate immunity interactions
Curated in InnateDB. Organism: Homo sapiens.

Complex of 37 interactors (physical association). anti tag coimmunoprecipitation, epithelial cell, embryonic kidney cell line, PMID 21903422